Curated chemical-gene interactions, Comparative Toxicogenomics Database
Organism: Mus musculus

The compound results in decreased expression of mRNA:
- Cyp1b1 (PMID 19782052)

Interactions in context:
- the compound inhibits the reaction [7,8-Dihydro-7,8-dihydroxybenzo(a)pyrene 9,10-oxide results in increased phosphorylation of AKT1 protein] (PMID 21501596)
- the compound inhibits the reaction [Lipopolysaccharides results in increased phosphorylation of AKT1 protein] (PMID 23735482)
- the compound inhibits the reaction [RELN protein results in increased phosphorylation of AKT1 protein] (PMID 24876378)
- the compound inhibits the reaction [RELN protein results in increased phosphorylation of ARC mRNA] (PMID 24876378)
- the compound inhibits the reaction [Cocaine results in increased expression of CCL2 protein] (PMID 20354174)
- the compound inhibits the reaction [Toluene 2,4-Diisocyanate affects the localization of CTNNB1 protein] (PMID 30261222)
- the compound inhibits the reaction [EGF protein promotes the reaction [Tetrachlorodibenzodioxin inhibits the reaction [[Dexamethasone co-treated with 1-Methyl-3-isobutylxanthine] results in increased expression of PPARG protein]]] (PMID 16971554)
- the compound inhibits the reaction [EGF protein results in increased phosphorylation of EGFR protein] (PMID 14737115)
- the compound inhibits the reaction [EGF protein results in increased phosphorylation of MAPK1 protein] (PMID 14737115)
- the compound inhibits the reaction [EGF protein results in increased phosphorylation of MAPK3 protein] (PMID 14737115)
- the compound inhibits the reaction [Hydrogen Peroxide results in increased phosphorylation of EGFR protein] (PMID 14737115)
- the compound inhibits the reaction [Sirolimus results in increased phosphorylation of EGFR protein] (PMID 19151764)
- the compound inhibits the reaction [[Tetradecanoylphorbol Acetate co-treated with Capsaicin] results in increased phosphorylation of EGFR protein] (PMID 20660715)
- the compound inhibits the reaction [Asbestos, Crocidolite results in increased expression of FOS mRNA] (PMID 14737115)
- the compound inhibits the reaction [bisphenol A promotes the reaction [FOS protein binds to GPER1 promoter]] (PMID 23274518)
- the compound inhibits the reaction [Asbestos, Crocidolite results in increased expression of FOSL1 mRNA] (PMID 14737115)
- the compound inhibits the reaction [cobaltous chloride results in increased phosphorylation of FYN protein] (PMID 20850416)
- the compound inhibits the reaction [bisphenol A results in increased expression of GPER1 mRNA] (PMID 23274518)
- the compound inhibits the reaction [bisphenol A results in increased expression of GPER1 protein] (PMID 23274518)
- the compound inhibits the reaction [hydroquinone results in increased expression of HMOX1 protein] (PMID 23290930)
- the compound inhibits the reaction [Quercetin results in increased expression of HMOX1 protein] (PMID 16171798)
- the compound inhibits the reaction [quinone results in increased expression of HMOX1 protein] (PMID 23290930)
- the compound inhibits the reaction [Toluene 2,4-Diisocyanate results in increased expression of IL13 protein] (PMID 30261222)
- the compound inhibits the reaction [Toluene 2,4-Diisocyanate results in increased expression of IL4 protein] (PMID 30261222)
- the compound inhibits the reaction [Toluene 2,4-Diisocyanate results in increased expression of IL5 protein] (PMID 30261222)
- the compound inhibits the reaction [Asbestos, Crocidolite results in increased expression of JUN mRNA] (PMID 14737115)
- the compound inhibits the reaction [7,8-Dihydro-7,8-dihydroxybenzo(a)pyrene 9,10-oxide results in increased phosphorylation of MAP2K4 protein] (PMID 21501596)
- the compound inhibits the reaction [7,8-Dihydro-7,8-dihydroxybenzo(a)pyrene 9,10-oxide results in increased phosphorylation of MAPK1 protein] (PMID 21501596)
- the compound inhibits the reaction [Cocaine results in increased phosphorylation of and results in increased activity of MAPK1 protein] (PMID 20354174)
- the compound inhibits the reaction [deoxynivalenol results in increased phosphorylation of MAPK1 protein] (PMID 15772366)
- the compound inhibits the reaction [Hexachlorocyclohexane results in increased phosphorylation of MAPK1 protein] (PMID 12807735)
- the compound inhibits the reaction [Hydrogen Peroxide results in increased phosphorylation of MAPK1 protein] (PMID 14737115)
- the compound inhibits the reaction [Norepinephrine results in increased phosphorylation of MAPK1 protein] (PMID 10788502)
- the compound inhibits the reaction [RELN protein results in increased phosphorylation of MAPK1 protein] (PMID 24876378)
- the compound inhibits the reaction [Sirolimus results in increased phosphorylation of MAPK1 protein] (PMID 19151764)
- the compound inhibits the reaction [[Tetradecanoylphorbol Acetate co-treated with Capsaicin] results in increased phosphorylation of MAPK1 protein] (PMID 20660715)
- the compound inhibits the reaction [7,8-Dihydro-7,8-dihydroxybenzo(a)pyrene 9,10-oxide results in increased phosphorylation of MAPK3 protein] (PMID 21501596)
- the compound inhibits the reaction [Cocaine results in increased phosphorylation of and results in increased activity of MAPK3 protein] (PMID 20354174)
- the compound inhibits the reaction [deoxynivalenol results in increased phosphorylation of MAPK3 protein] (PMID 15772366)
- the compound inhibits the reaction [Hexachlorocyclohexane results in increased phosphorylation of MAPK3 protein] (PMID 12807735)
- the compound inhibits the reaction [Hydrogen Peroxide results in increased phosphorylation of MAPK3 protein] (PMID 14737115)
- the compound inhibits the reaction [RELN protein results in increased phosphorylation of MAPK3 protein] (PMID 24876378)
- the compound inhibits the reaction [Sirolimus results in increased phosphorylation of MAPK3 protein] (PMID 19151764)
- the compound inhibits the reaction [[Tetradecanoylphorbol Acetate co-treated with Capsaicin] results in increased phosphorylation of MAPK3 protein] (PMID 20660715)
- the compound inhibits the reaction [Asbestos, Crocidolite results in increased phosphorylation of MAPK7 protein] (PMID 14737115)
- the compound inhibits the reaction [7,8-Dihydro-7,8-dihydroxybenzo(a)pyrene 9,10-oxide results in increased phosphorylation of MAPK8 protein] (PMID 21501596)
- the compound inhibits the reaction [Cocaine results in increased phosphorylation of and results in increased activity of MAPK8 protein] (PMID 20354174)
- the compound inhibits the reaction [deoxynivalenol results in increased phosphorylation of MAPK8 protein] (PMID 15772366)
- the compound inhibits the reaction [deoxynivalenol results in increased phosphorylation of MAPK9 protein] (PMID 15772366)
- the compound inhibits the reaction [NGF results in increased localization of TRPV1 protein] (PMID 16319926)
- the compound inhibits the reaction [Lipopolysaccharides results in increased expression of NOS2 protein] (PMID 23735482)
- the compound inhibits the reaction [Cisplatin promotes the reaction [SRC protein binds to PRKCD protein]] (PMID 21633170)
- the compound inhibits the reaction [Cisplatin results in increased phosphorylation of and results in increased activity of PRKCD protein] (PMID 21633170)
- the compound inhibits the reaction [7,8-Dihydro-7,8-dihydroxybenzo(a)pyrene 9,10-oxide results in increased expression of PTGS2 mRNA] (PMID 21501596)
- the compound inhibits the reaction [7,8-Dihydro-7,8-dihydroxybenzo(a)pyrene 9,10-oxide results in increased expression of PTGS2 protein] (PMID 21501596)
- the compound inhibits the reaction [Tetrachlorodibenzodioxin results in increased expression of PTGS2 mRNA] (PMID 19782052)
- the compound inhibits the reaction [aristolochic acid I results in increased phosphorylation of PTK2 protein] (PMID 39426658)
- the compound inhibits the reaction [Cocaine results in increased phosphorylation of and results in increased activity of RELA protein] (PMID 20354174)
- the compound inhibits the reaction [aristolochic acid I results in increased phosphorylation of SRC protein] (PMID 39426658)
- the compound inhibits the reaction [hydroquinone results in increased phosphorylation of SRC protein] (PMID 23290930)
- the compound inhibits the reaction [Lipopolysaccharides results in increased phosphorylation of SRC protein] (PMID 23735482)
- the compound inhibits the reaction [Tetrachlorodibenzodioxin results in increased phosphorylation of SRC protein] (PMID 19782052)
- [the compound results in decreased activity of SRC protein] inhibits the reaction [Indican results in increased phosphorylation of SRC protein] (PMID 23639249)
- [the compound results in decreased activity of SRC protein] inhibits the reaction [Indican results in increased phosphorylation of STAT3 protein] (PMID 23639249)
- [the compound results in decreased activity of SRC protein] inhibits the reaction [Tetrachlorodibenzodioxin results in increased phosphorylation of SRC protein] (PMID 23639249)
- [the compound results in decreased activity of SRC protein] inhibits the reaction [Tetrachlorodibenzodioxin results in increased phosphorylation of STAT3 protein] (PMID 23639249)
- [the compound results in decreased activity of SRC protein] which results in decreased susceptibility to Tetrachlorodibenzodioxin (PMID 23639249)
- the compound promotes the reaction [Norepinephrine results in increased expression of UCP1 mRNA] (PMID 10788502)
- the compound inhibits the reaction [cobaltous chloride results in increased secretion of VEGFA protein] (PMID 20850416)
- the compound inhibits the reaction [Norepinephrine results in increased expression of VEGFA mRNA] (PMID 10788502)

Effects on cell and tissue processes:
- the compound inhibits the reaction [aristolochic acid I results in increased cell chemotaxis], in Liver, Cell Line, Tumor (PMID 39426658)
- the compound inhibits the reaction [Asbestos, Crocidolite results in increased DNA biosynthetic process], in Lung, Epithelial Cells, Cell Line (PMID 14737115)
- the compound inhibits the reaction [Toluene 2,4-Diisocyanate results in increased eosinophil migration], in Lung (PMID 30261222)
- the compound inhibits the reaction [Toluene 2,4-Diisocyanate results in increased neutrophil migration], in Lung (PMID 30261222)
- the compound inhibits the reaction [aristolochic acid I results in increased wound healing, spreading of cells], in Liver, Cell Line, Tumor (PMID 39426658)

Compound: AG 1879 (MeSH C412373)
